Transport, Inner Membrane in Escherichia coli DH1 (part 2 of 2)
Subsystem of iEcDH1_1363, a genome-scale metabolic model of Escherichia coli DH1. It holds 339 reactions and 247 genes.
The model file names no subsystems; reactions are grouped by the subsystem or pathway that their identifiers have in BiGG, VMH, KEGG or MetaCyc, so a group may be only a fragment of its pathway.

- ATP [cytosol] + Sn-Glycero-3-phospho-1-inositol [periplasm] + H2O [cytosol] => ADP [cytosol] + Sn-Glycero-3-phospho-1-inositol [cytosol] + H+ [cytosol] + Phosphate [cytosol]. Sn-glycerol-3-phosphoethanolamine transport via ABC system (periplasm), encoded by EcDH1_0263 and EcDH1_0262 and EcDH1_0265 and EcDH1_0264.
- L-alanine-D-glutamate [periplasm] + H+ [periplasm] => L-alanine-D-glutamate [cytosol] + H+ [cytosol]. L-alanyl-D-glutamate transport in via proton symport (periplasm), encoded by EcDH1_2006 or EcDH1_0219 or EcDH1_3861 or EcDH1_2927.
- ATP [cytosol] + Glycerophosphoserine [periplasm] + H2O [cytosol] => ADP [cytosol] + Glycerophosphoserine [cytosol] + H+ [cytosol] + Phosphate [cytosol]. Sn-glycerol-3-phosphoserine transport via ABC system (periplasm), encoded by EcDH1_0263 and EcDH1_0262 and EcDH1_0265 and EcDH1_0264.
- L-alanine-L-glutamate [periplasm] + H+ [periplasm] => L-alanine-L-glutamate [cytosol] + H+ [cytosol]. L-alanyl-L-glutamate transport in via proton symport (periplasm), encoded by EcDH1_2006 or EcDH1_0219 or EcDH1_3861 or EcDH1_2927.
- ATP [cytosol] + H2O [cytosol] + L-Leucine [periplasm] => ADP [cytosol] + H+ [cytosol] + L-Leucine [cytosol] + Phosphate [cytosol]. L-leucine transport via ABC system (periplasm), encoded by (EcDH1_0261 and EcDH1_0260 and EcDH1_0258 and EcDH1_0255 and EcDH1_0259) or (EcDH1_0261 and EcDH1_0260 and EcDH1_0258 and EcDH1_0257 and EcDH1_0259).
- H+ [periplasm] + L-Leucine [periplasm] <=> H+ [cytosol] + L-Leucine [cytosol]. L-leucine reversible transport via proton symport (periplasm), encoded by EcDH1_3208.
- H+ [periplasm] + Lipoate [periplasm] => H+ [cytosol] + Lipoate [cytosol]. Lipoate transport via proton symport (periplasm), no gene assigned.
- H+ [periplasm] + L-Lyxose [periplasm] => H+ [cytosol] + L-Lyxose [cytosol]. L-Lyxose transport via proton symport (periplasm), encoded by EcDH1_4077.
- 2 H+ [periplasm] + D-Malate [periplasm] => 2 H+ [cytosol] + D-Malate [cytosol]. D-Malate transport via proton symport (2 H) (periplasm), encoded by EcDH1_0185.
- ATP [cytosol] + H2O [cytosol] + Maltopentaose [periplasm] => ADP [cytosol] + H+ [cytosol] + Maltopentaose [cytosol] + Phosphate [cytosol]. Maltopentaose transport via ABC system (periplasm), encoded by EcDH1_3962 and EcDH1_3963 and EcDH1_3964 and EcDH1_3960.
- Methanol [periplasm] <=> Methanol [cytosol]. Methanol reversible transport via diffusion (periplasm), spontaneous (no gene).
- ATP [cytosol] + H2O [cytosol] + Maltohexaose [periplasm] => ADP [cytosol] + H+ [cytosol] + Maltohexaose [cytosol] + Phosphate [cytosol]. Maltohexaose transport via ABC system (periplasm), encoded by EcDH1_3962 and EcDH1_3963 and EcDH1_3964 and EcDH1_3960.
- ATP [cytosol] + H2O [cytosol] + D-Methionine [periplasm] => ADP [cytosol] + H+ [cytosol] + D-Methionine [cytosol] + Phosphate [cytosol]. D-methionine transport via ABC system (periplasm), encoded by EcDH1_3404 and EcDH1_3403 and EcDH1_3405.
- ATP [cytosol] + H2O [cytosol] + L-Methionine Sulfoxide [periplasm] => ADP [cytosol] + H+ [cytosol] + L-Methionine Sulfoxide [cytosol] + Phosphate [cytosol]. L-methionine S-oxide transport via ABC system (periplasm), no gene assigned.
- D-Mannitol [periplasm] + Phosphoenolpyruvate [cytosol] => D-Mannitol 1-phosphate [cytosol] + Pyruvate [cytosol]. Mannitol transport via PEP:Pyr PTS (periplasm), encoded by EcDH1_0107 and EcDH1_1246 and EcDH1_1245.
- H+ [periplasm] + Manganese [periplasm] => H+ [cytosol] + Manganese [cytosol]. Manganese (Mn+2) transport in via proton symport (periplasm), encoded by EcDH1_1266.
- ATP [cytosol] + H2O [cytosol] + L-methionine-R-sulfoxide [periplasm] => ADP [cytosol] + H+ [cytosol] + L-methionine-R-sulfoxide [cytosol] + Phosphate [cytosol]. L-methionine R-oxide transport via ABC system (periplasm), no gene assigned.
- ATP [cytosol] + H2O [cytosol] + Maltotriose [periplasm] => ADP [cytosol] + H+ [cytosol] + Maltotriose [cytosol] + Phosphate [cytosol]. Maltotriose transport via ABC system (periplasm) (EC 3.6.3), encoded by EcDH1_3962 and EcDH1_3963 and EcDH1_3964 and EcDH1_3960.
- ATP [cytosol] + H2O [cytosol] + L-Methionine [periplasm] => ADP [cytosol] + H+ [cytosol] + L-Methionine [cytosol] + Phosphate [cytosol]. L-methionine transport via ABC system (periplasm), encoded by EcDH1_3404 and EcDH1_3403 and EcDH1_3405.
- ATP [cytosol] + H2O [cytosol] + Maltotetraose [periplasm] => ADP [cytosol] + H+ [cytosol] + Maltotetraose [cytosol] + Phosphate [cytosol]. Maltotetraose transport via ABC system (periplasm) (EC 3.6.3), encoded by EcDH1_3962 and EcDH1_3963 and EcDH1_3964 and EcDH1_3960.
- ATP [cytosol] + H2O [cytosol] + Methanesulfonate [periplasm] => ADP [cytosol] + H+ [cytosol] + Methanesulfonate [cytosol] + Phosphate [cytosol]. Methanesulfonate transport via ABC system (periplasm), encoded by EcDH1_2707 and EcDH1_2710 and EcDH1_2709.
- ATP [cytosol] + H2O [cytosol] + Maltose [periplasm] => ADP [cytosol] + H+ [cytosol] + Maltose [cytosol] + Phosphate [cytosol]. Maltose transport via ABC system (periplasm) (EC 3.6.3.19), encoded by EcDH1_3962 and EcDH1_3963 and EcDH1_3964 and EcDH1_3960.
- Nicotinate [periplasm] => Nicotinate [cytosol]. Nicotinic acid uptake (periplasm), no gene assigned.
- Maltose [periplasm] + Phosphoenolpyruvate [cytosol] => Maltose 6'-phosphate [cytosol] + Pyruvate [cytosol]. Maltose transport via PEP:Pyr PTS (periplasm), encoded by EcDH1_1244 and EcDH1_2021 and EcDH1_1246 and EcDH1_1245.
- H+ [periplasm] + S-Methyl-L-methionine [periplasm] => H+ [cytosol] + S-Methyl-L-methionine [cytosol]. S-methylmethionine permease (periplasm), encoded by EcDH1_3345.
- D-Mannose 6-phosphate [periplasm] + 2 Phosphate [cytosol] => D-Mannose 6-phosphate [cytosol] + 2 Phosphate [periplasm]. Mannose-6-phosphate transport via phosphate antiport (periplasm), encoded by EcDH1_0037.
- NMN [periplasm] => NMN [cytosol]. NMN permease (periplasm), encoded by EcDH1_2891.
- H2O [cytosol] + NMN [periplasm] => H+ [cytosol] + Nicotinamide [cytosol] + Alpha-D-Ribose 5-phosphate [cytosol]. NMN transport via NMN glycohydrolase (periplasm) (EC 3.2.2.14), no gene assigned.
- 2(alpha-D-Mannosyl)-D-glycerate [periplasm] + Phosphoenolpyruvate [cytosol] => 2(alpha-D-Mannosyl-6-phosphate)-D-glycerate [cytosol] + Pyruvate [cytosol]. 2-O-alpha-mannosyl-D-glycerate transport via PEP:Pyr PTS (periplasm), encoded by EcDH1_2905 and EcDH1_1246 and EcDH1_1245.
- D-Mannose [periplasm] + Phosphoenolpyruvate [cytosol] => D-Mannose 6-phosphate [cytosol] + Pyruvate [cytosol]. D-mannose transport via PEP:Pyr PTS (periplasm), encoded by EcDH1_1826 and EcDH1_1825 and EcDH1_1824 and EcDH1_1246 and EcDH1_1245.
- 2 H+ [periplasm] + Orotate [periplasm] => 2 H+ [cytosol] + Orotate [cytosol]. Orotate transport via proton symport (2 H) (periplasm), encoded by EcDH1_0185.
- ATP [cytosol] + H2O [cytosol] + Phosphatidylethanolamine (didodecanoyl, n-C12:0) [cytosol] => ADP [cytosol] + H+ [cytosol] + Phosphatidylethanolamine (didodecanoyl, n-C12:0) [periplasm] + Phosphate [cytosol]. Phosphatidylethanolamine transport via ABC system (n-C12:0, periplasm), encoded by EcDH1_2729.
- ATP [cytosol] + H2O [cytosol] + Phosphatidylethanolamine (ditetradecanoyl, n-C14:0) [cytosol] => ADP [cytosol] + H+ [cytosol] + Phosphatidylethanolamine (ditetradecanoyl, n-C14:0) [periplasm] + Phosphate [cytosol]. Phosphatidylethanolamine transport via ABC system (n-C14:0, periplasm), encoded by EcDH1_2729.
- ATP [cytosol] + H2O [cytosol] + Phosphatidylethanolamine (ditetradec-7-enoyl, n-C14:1) [cytosol] => ADP [cytosol] + H+ [cytosol] + Phosphatidylethanolamine (ditetradec-7-enoyl, n-C14:1) [periplasm] + Phosphate [cytosol]. Phosphatidylethanolamine transport via ABC system (n-C14:1, periplasm), encoded by EcDH1_2729.
- ATP [cytosol] + H2O [cytosol] + Phosphatidylethanolamine (dihexadecanoyl, n-C16:0) [cytosol] => ADP [cytosol] + H+ [cytosol] + Phosphatidylethanolamine (dihexadecanoyl, n-C16:0) [periplasm] + Phosphate [cytosol]. Phosphatidylethanolamine transport via ABC system (n-C16:0, periplasm), encoded by EcDH1_2729.
- ATP [cytosol] + H2O [cytosol] + Phosphatidylethanolamine (dihexadec-9enoyl, n-C16:1) [cytosol] => ADP [cytosol] + H+ [cytosol] + Phosphatidylethanolamine (dihexadec-9enoyl, n-C16:1) [periplasm] + Phosphate [cytosol]. Phosphatidylethanolamine transport via ABC system (n-C16:1, periplasm), encoded by EcDH1_2729.
- ATP [cytosol] + H2O [cytosol] + Phosphatidylethanolamine (dioctadecanoyl, n-C18:0) [cytosol] => ADP [cytosol] + H+ [cytosol] + Phosphatidylethanolamine (dioctadecanoyl, n-C18:0) [periplasm] + Phosphate [cytosol]. Phosphatidylethanolamine transport via ABC system (n-C18:0, periplasm), encoded by EcDH1_2729.
- ATP [cytosol] + H2O [cytosol] + Phosphatidylethanolamine (dioctadec-11-enoyl, n-C18:1) [cytosol] => ADP [cytosol] + H+ [cytosol] + Phosphatidylethanolamine (dioctadec-11-enoyl, n-C18:1) [periplasm] + Phosphate [cytosol]. Phosphatidylethanolamine transport via ABC system (n-C18:1, periplasm), encoded by EcDH1_2729.
- ATP [cytosol] + H2O [cytosol] + 1,2-didodecanoyl-sn-glycerol 3-phosphate [cytosol] => ADP [cytosol] + H+ [cytosol] + 1,2-didodecanoyl-sn-glycerol 3-phosphate [periplasm] + Phosphate [cytosol]. Phosphatidate transport via ABC system (n-C12:0, periplasm), encoded by EcDH1_2729.
- ATP [cytosol] + H2O [cytosol] + 1,2-ditetradecanoyl-sn-glycerol 3-phosphate [cytosol] => ADP [cytosol] + H+ [cytosol] + 1,2-ditetradecanoyl-sn-glycerol 3-phosphate [periplasm] + Phosphate [cytosol]. Phosphatidate transport via ABC system (n-C14:0, periplasm), encoded by EcDH1_2729.
- ATP [cytosol] + H2O [cytosol] + 1,2-ditetradec-7-enoyl-sn-glycerol 3-phosphate [cytosol] => ADP [cytosol] + H+ [cytosol] + 1,2-ditetradec-7-enoyl-sn-glycerol 3-phosphate [periplasm] + Phosphate [cytosol]. Phosphatidate transport via ABC system (n-C14:1, periplasm), encoded by EcDH1_2729.
- ATP [cytosol] + H2O [cytosol] + 1,2-dihexadecanoyl-sn-glycerol 3-phosphate [cytosol] => ADP [cytosol] + H+ [cytosol] + 1,2-dihexadecanoyl-sn-glycerol 3-phosphate [periplasm] + Phosphate [cytosol]. Phosphatidate transport via ABC system (n-C16:0, periplasm), encoded by EcDH1_2729.
- ATP [cytosol] + H2O [cytosol] + 1,2-dihexadec-9-enoyl-sn-glycerol 3-phosphate [cytosol] => ADP [cytosol] + H+ [cytosol] + 1,2-dihexadec-9-enoyl-sn-glycerol 3-phosphate [periplasm] + Phosphate [cytosol]. Phosphatidate transport via ABC system (n-C16:1, periplasm), encoded by EcDH1_2729.
- ATP [cytosol] + H2O [cytosol] + 1,2-dioctadecanoyl-sn-glycerol 3-phosphate [cytosol] => ADP [cytosol] + H+ [cytosol] + 1,2-dioctadecanoyl-sn-glycerol 3-phosphate [periplasm] + Phosphate [cytosol]. Phosphatidate transport via ABC system (n-C18:0, periplasm), encoded by EcDH1_2729.
- ATP [cytosol] + H2O [cytosol] + 1,2-dioctadec-11-enoyl-sn-glycerol 3-phosphate [cytosol] => ADP [cytosol] + H+ [cytosol] + 1,2-dioctadec-11-enoyl-sn-glycerol 3-phosphate [periplasm] + Phosphate [cytosol]. Phosphatidate transport via ABC system (n-C18:1, periplasm), encoded by EcDH1_2729.
- H+ [periplasm] + Phenylacetaldehyde [periplasm] <=> H+ [cytosol] + Phenylacetaldehyde [cytosol]. Phenylacetaldehyde reversible transport via proton symport (periplasm), no gene assigned.
- ATP [cytosol] + H2O [cytosol] + Phosphatidylglycerol (didodecanoyl, n-C12:0) [cytosol] => ADP [cytosol] + H+ [cytosol] + Phosphatidylglycerol (didodecanoyl, n-C12:0) [periplasm] + Phosphate [cytosol]. Phosphatidylglycerol transport via ABC system (n-C12:0, periplasm), encoded by EcDH1_2729.
- ATP [cytosol] + H2O [cytosol] + Phosphatidylglycerol (ditetradecanoyl, n-C14:0) [cytosol] => ADP [cytosol] + H+ [cytosol] + Phosphatidylglycerol (ditetradecanoyl, n-C14:0) [periplasm] + Phosphate [cytosol]. Phosphatidylglycerol transport via ABC system (n-C14:0, periplasm), encoded by EcDH1_2729.
- ATP [cytosol] + H2O [cytosol] + Phosphatidylglycerol (ditetradec-7-enoyl, n-C14:1) [cytosol] => ADP [cytosol] + H+ [cytosol] + Phosphatidylglycerol (ditetradec-7-enoyl, n-C14:1) [periplasm] + Phosphate [cytosol]. Phosphatidylglycerol transport via ABC system (n-C14:1, periplasm), encoded by EcDH1_2729.
- ATP [cytosol] + H2O [cytosol] + Phosphatidylglycerol (dihexadecanoyl, n-C16:0) [cytosol] => ADP [cytosol] + H+ [cytosol] + Phosphatidylglycerol (dihexadecanoyl, n-C16:0) [periplasm] + Phosphate [cytosol]. Phosphatidylglycerol transport via ABC system (n-C16:0, periplasm), encoded by EcDH1_2729.
- ATP [cytosol] + H2O [cytosol] + Phosphatidylglycerol (dihexadec-9-enoyl, n-C16:1) [cytosol] => ADP [cytosol] + H+ [cytosol] + Phosphatidylglycerol (dihexadec-9-enoyl, n-C16:1) [periplasm] + Phosphate [cytosol]. Phosphatidylglycerol transport via ABC system (n-C16:1, periplasm), encoded by EcDH1_2729.
- ATP [cytosol] + H2O [cytosol] + Phosphatidylglycerol (dioctadecanoyl, n-C18:0) [cytosol] => ADP [cytosol] + H+ [cytosol] + Phosphatidylglycerol (dioctadecanoyl, n-C18:0) [periplasm] + Phosphate [cytosol]. Phosphatidylglycerol transport via ABC system (n-C18:0, periplasm), encoded by EcDH1_2729.
- ATP [cytosol] + H2O [cytosol] + Phosphatidylglycerophosphate (dioctadec-11-enoyl, n-C18:1) [cytosol] => ADP [cytosol] + H+ [cytosol] + Phosphatidylglycerophosphate (dioctadec-11-enoyl, n-C18:1) [periplasm] + Phosphate [cytosol]. Phosphatidylglycerophosphate transport via ABC system (n-C18:1, periplasm), encoded by EcDH1_2729.
- ATP [cytosol] + H2O [cytosol] + Phosphatidylglycerol (dioctadec-11-enoyl, n-C18:1) [cytosol] => ADP [cytosol] + H+ [cytosol] + Phosphatidylglycerol (dioctadec-11-enoyl, n-C18:1) [periplasm] + Phosphate [cytosol]. Phosphatidylglycerol transport via ABC system (n-C18:1, periplasm), encoded by EcDH1_2729.
- ATP [cytosol] + H2O [cytosol] + Phosphatidylglycerophosphate (didodecanoyl, n-C12:0) [cytosol] => ADP [cytosol] + H+ [cytosol] + Phosphatidylglycerophosphate (didodecanoyl, n-C12:0) [periplasm] + Phosphate [cytosol]. Phosphatidylglycerophosphate transport via ABC system (n-C12:0, periplasm), encoded by EcDH1_2729.
- ATP [cytosol] + H2O [cytosol] + Phosphatidylglycerophosphate (ditetradecanoyl, n-C14:0) [cytosol] => ADP [cytosol] + H+ [cytosol] + Phosphatidylglycerophosphate (ditetradecanoyl, n-C14:0) [periplasm] + Phosphate [cytosol]. Phosphatidylglycerophosphate transport via ABC system (n-C14:0, periplasm), encoded by EcDH1_2729.
- ATP [cytosol] + H2O [cytosol] + Phosphatidylglycerophosphate (ditetradec-7-enoyl, n-C14:1) [cytosol] => ADP [cytosol] + H+ [cytosol] + Phosphatidylglycerophosphate (ditetradec-7-enoyl, n-C14:1) [periplasm] + Phosphate [cytosol]. Phosphatidylglycerophosphate transport via ABC system (n-C14:1, periplasm), encoded by EcDH1_2729.
- ATP [cytosol] + H2O [cytosol] + Phosphatidylglycerophosphate (dihexadecanoyl, n-C16:0) [cytosol] => ADP [cytosol] + H+ [cytosol] + Phosphatidylglycerophosphate (dihexadecanoyl, n-C16:0) [periplasm] + Phosphate [cytosol]. Phosphatidylglycerophosphate transport via ABC system (n-C16:0, periplasm), encoded by EcDH1_2729.
- ATP [cytosol] + H2O [cytosol] + Phosphatidylglycerophosphate (dihexadec-9-enoyl, n-C16:1) [cytosol] => ADP [cytosol] + H+ [cytosol] + Phosphatidylglycerophosphate (dihexadec-9-enoyl, n-C16:1) [periplasm] + Phosphate [cytosol]. Phosphatidylglycerophosphate transport via ABC system (n-C16:1, periplasm), encoded by EcDH1_2729.
- ATP [cytosol] + H2O [cytosol] + Phosphatidylglycerophosphate (dioctadecanoyl, n-C18:0) [cytosol] => ADP [cytosol] + H+ [cytosol] + Phosphatidylglycerophosphate (dioctadecanoyl, n-C18:0) [periplasm] + Phosphate [cytosol]. Phosphatidylglycerophosphate transport via ABC system (n-C18:0, periplasm), encoded by EcDH1_2729.
- ATP [cytosol] + H2O [cytosol] + Protoheme [cytosol] => ADP [cytosol] + H+ [cytosol] + Protoheme [periplasm] + Phosphate [cytosol]. Protoheme transport via ABC system (periplasm) (EC 3.6.3.41), encoded by EcDH1_1458 and EcDH1_1459 and EcDH1_1460 and EcDH1_1461 and EcDH1_1462.
- H+ [periplasm] + L-Phenylalanine [periplasm] <=> H+ [cytosol] + L-Phenylalanine [cytosol]. L-phenylalanine reversible transport via proton symport (periplasm), encoded by EcDH1_2175 or EcDH1_3490 or EcDH1_3053.
- Sodium [periplasm] + (R)-Pantothenate [periplasm] => Sodium [cytosol] + (R)-Pantothenate [cytosol]. Pantothenate sodium symporter (periplasm), encoded by EcDH1_0448.
- Propanal [cytosol] <=> Propanal [periplasm]. Propanal transport via channel (periplasm), no gene assigned.
- Sodium [periplasm] + Propionate (n-C3:0) [periplasm] => Sodium [cytosol] + Propionate (n-C3:0) [cytosol]. Na+/Propionate symporter (periplasm), encoded by EcDH1_2627.
- Pyridoxine [periplasm] => Pyridoxine [cytosol]. Pyridoxine import, no gene assigned.
- ATP [cytosol] + H2O [cytosol] + L-Prolinylglycine [periplasm] => ADP [cytosol] + H+ [cytosol] + Phosphate [cytosol] + L-Prolinylglycine [cytosol]. L-Prolinylglycine (Pro-Gly) transport via ABC system (periplasm), encoded by EcDH1_0168 and EcDH1_0169 and EcDH1_0170 and EcDH1_0171 and EcDH1_0172.
- Pyridoxal [periplasm] => Pyridoxal [cytosol]. Pyridoxal import, no gene assigned.
- H+ [periplasm] + Phenylpropanoate [periplasm] <=> H+ [cytosol] + Phenylpropanoate [cytosol]. 3-phenylpropionate transport via proton symport, reversible (periplasm), encoded by EcDH1_1132.
- Quinate [periplasm] <=> Quinate [cytosol]. Quinate transport (periplasm), no gene assigned.
- ATP [cytosol] + H2O [cytosol] + L-Proline [periplasm] => ADP [cytosol] + H+ [cytosol] + Phosphate [cytosol] + L-Proline [cytosol]. L-proline transport via ABC system (periplasm), encoded by EcDH1_1006 and EcDH1_1005 and EcDH1_1004.
- H+ [periplasm] + L-Proline [periplasm] <=> H+ [cytosol] + L-Proline [cytosol]. L-proline reversible transport via proton symport (periplasm), encoded by EcDH1_3881.
- ATP [cytosol] + H2O [cytosol] + D-Ribose [periplasm] => ADP [cytosol] + H+ [cytosol] + Phosphate [cytosol] + D-Ribose [cytosol]. D-ribose transport via ABC system (periplasm) (EC 3.6.3.17), encoded by (EcDH1_3763 and EcDH1_3766 and EcDH1_3765 and EcDH1_3764) or (EcDH1_4218 and EcDH1_4216 and EcDH1_4217 and EcDH1_4219) or (EcDH1_3904 and EcDH1_3903 and EcDH1_3905).
- Sodium [periplasm] + L-Proline [periplasm] => Sodium [cytosol] + L-Proline [cytosol]. Na+/Proline-L symporter (periplasm), encoded by EcDH1_2627.
- H+ [periplasm] + L-Rhamnose [periplasm] => H+ [cytosol] + L-Rhamnose [cytosol]. L-rhamnose transport via proton symport (periplasm), encoded by EcDH1_4077.
- Phosphoenolpyruvate [cytosol] + D-Sorbitol [periplasm] => Pyruvate [cytosol] + D-Sorbitol 6-phosphate [cytosol]. D-sorbitol transport via PEP:Pyr PTS (periplasm), encoded by EcDH1_1246 and EcDH1_1245 and EcDH1_0987 and EcDH1_0985 and EcDH1_0986.
- H+ [periplasm] + L-Serine [periplasm] <=> H+ [cytosol] + L-Serine [cytosol]. L-serine reversible transport via proton symport (periplasm), encoded by EcDH1_0892 or EcDH1_0587.
- H+ [periplasm] + Psicoselysine [periplasm] => H+ [cytosol] + Psicoselysine [cytosol]. Psicoselysine transport via proton symport (periplasm), encoded by EcDH1_0342.
- Sodium [periplasm] + L-Serine [periplasm] => Sodium [cytosol] + L-Serine [cytosol]. L-serine via sodium symport (periplasm), encoded by EcDH1_0612.
- H+ [periplasm] + Shikimate [periplasm] => H+ [cytosol] + Shikimate [cytosol]. Shikimate transport in via proton symport (periplasm), encoded by EcDH1_1672.
- 3 H+ [periplasm] + D-tartrate [periplasm] => 3 H+ [cytosol] + D-tartrate [cytosol]. D-tartrate transport via proton symport (3 H) (periplasm), encoded by EcDH1_3869.
- ATP [cytosol] + H2O [cytosol] + Taurine [periplasm] => ADP [cytosol] + H+ [cytosol] + Phosphate [cytosol] + Taurine [cytosol]. Taurine transport via ABC system (periplasm) (EC 3.6.3.36), encoded by EcDH1_3242 and EcDH1_3241 and EcDH1_3240.
- Protein disulfide isomerase II (oxidized) [periplasm] + Fused thiol:disulfide interchange protein (reduced) [cytosol] => Protein disulfide isomerase II (reduced) [periplasm] + Fused thiol:disulfide interchange protein (oxidized) [cytosol]. Thiol:disulfide reductase (DsbC), encoded by EcDH1_0799 and EcDH1_3856.
- Fused thiol:disulfide interchange protein (reduced) [cytosol] + Periplasmic disulfide isomerase/thiol-disulphide oxidase (oxidized) [periplasm] => Fused thiol:disulfide interchange protein (oxidized) [cytosol] + Periplasmic disulfide isomerase/thiol-disulphide oxidase (reduced) [periplasm]. Thiol:disulfide reductase (DsbG), encoded by EcDH1_3856 and EcDH1_3020.
- H+ [periplasm] + Thymidine [periplasm] => H+ [cytosol] + Thymidine [cytosol]. Thymidine transport in via proton symport (periplasm), encoded by EcDH1_1265 or EcDH1_0731.
- H+ [periplasm] + Thymidine [periplasm] <=> H+ [cytosol] + Thymidine [cytosol]. Thymidine transport in via proton symport (periplasm), encoded by EcDH1_1256.
- Phosphoenolpyruvate [cytosol] + Sucrose [periplasm] => Pyruvate [cytosol] + Sucrose 6-phosphate [cytosol]. Sucrose transport via PEP:Pyr  (periplasm), encoded by EcDH1_1244 and EcDH1_1232 and EcDH1_1246 and EcDH1_1245.
- ATP [cytosol] + H2O [cytosol] + Thiamin [periplasm] => ADP [cytosol] + H+ [cytosol] + Phosphate [cytosol] + Thiamin [cytosol]. Thiamine transport via ABC system (periplasm), encoded by EcDH1_3531 and EcDH1_3532 and EcDH1_3533.
- ATP [cytosol] + H2O [cytosol] + Sulfoacetate [periplasm] => ADP [cytosol] + H+ [cytosol] + Phosphate [cytosol] + Sulfoacetate [cytosol]. Sulfoacetate transport via ABC system (periplasm), encoded by EcDH1_2707 and EcDH1_2710 and EcDH1_2709.
- H+ [periplasm] + Thymine [cytosol] => H+ [cytosol] + Thymine [periplasm]. Thymine transport out via proton antiport (periplasm), no gene assigned.
- Phosphoenolpyruvate [cytosol] + Trehalose [periplasm] => Pyruvate [cytosol] + Alpha,alpha'-Trehalose 6-phosphate [cytosol]. Trehalose transport via PEP:Pyr PTS (periplasm) (EC 2.7.1.69), encoded by EcDH1_1244 and EcDH1_1246 and EcDH1_1245 and EcDH1_3754.
- H+ [periplasm] + L-Tryptophan [periplasm] <=> H+ [cytosol] + L-Tryptophan [cytosol]. L-tryptophan reversible transport via proton symport (periplasm), encoded by EcDH1_0544 or EcDH1_4258 or EcDH1_2175 or EcDH1_3490.
- H+ [periplasm] + L-Tyrosine [periplasm] <=> H+ [cytosol] + L-Tyrosine [cytosol]. L-tyrosine reversible transport via proton symport (periplasm), encoded by EcDH1_2175 or EcDH1_1736 or EcDH1_3490 or EcDH1_3053.
- ATP [cytosol] + H2O [cytosol] + L-Valine [periplasm] => ADP [cytosol] + H+ [cytosol] + Phosphate [cytosol] + L-Valine [cytosol]. L-valine transport via ABC system (periplasm), encoded by EcDH1_0261 and EcDH1_0260 and EcDH1_0258 and EcDH1_0255 and EcDH1_0259.
- H+ [periplasm] + L-Valine [periplasm] <=> H+ [cytosol] + L-Valine [cytosol]. L-valine reversible transport via proton symport (periplasm), encoded by EcDH1_3208 or (EcDH1_1001 and EcDH1_1002).
- H+ [periplasm] + Xanthine [periplasm] => H+ [cytosol] + Xanthine [cytosol]. Xanthine transport in via proton symport (periplasm), encoded by EcDH1_0051 or EcDH1_0810.
- Xanthine [periplasm] <=> Xanthine [cytosol]. Xanthine reversible transport (periplasm), no gene assigned.
- H+ [periplasm] + Uracil [periplasm] => H+ [cytosol] + Uracil [cytosol]. Uracil transport in via proton symport (periplasm), encoded by EcDH1_1172.
- H+ [periplasm] + Uracil [periplasm] <=> H+ [cytosol] + Uracil [cytosol]. Uracil transport in via proton symport (periplasm), encoded by EcDH1_2636.
- H+ [periplasm] + Xanthosine [periplasm] <=> H+ [cytosol] + Xanthosine [cytosol]. Xanthosine transport via proton symport (periplasm), encoded by EcDH1_1256.
- Urea [periplasm] <=> Urea [cytosol]. Urea transport via facilitate diffusion (periplasm), encoded by EcDH1_4058.
- H+ [periplasm] + L-Xylulose [periplasm] => H+ [cytosol] + L-Xylulose [cytosol]. L-xylulose transport in via proton symport (periplasm), encoded by EcDH1_0133 and EcDH1_0132 and EcDH1_0131.
- H+ [periplasm] + Uridine [periplasm] => H+ [cytosol] + Uridine [cytosol]. Uridine transport in via proton symport (periplasm), encoded by EcDH1_1265 or EcDH1_0731.
- H+ [periplasm] + Uridine [periplasm] <=> H+ [cytosol] + Uridine [cytosol]. Uridine transport in via proton symport (periplasm), encoded by EcDH1_1256.
- ATP [cytosol] + H2O [cytosol] + D-Xylose [periplasm] => ADP [cytosol] + H+ [cytosol] + Phosphate [cytosol] + D-Xylose [cytosol]. D-xylose transport via ABC system (periplasm), encoded by EcDH1_0144 and EcDH1_0143 and EcDH1_0142.
- H+ [periplasm] + D-Xylose [periplasm] => H+ [cytosol] + D-Xylose [cytosol]. D-xylose transport in via proton symport (periplasm), encoded by EcDH1_3965.
- ATP [cytosol] + H2O [cytosol] + Putrescine [periplasm] => ADP [cytosol] + H+ [cytosol] + Phosphate [cytosol] + Putrescine [cytosol]. Putrescine transport via ABC system (periplasm) (EC 3.6.3.31), encoded by (EcDH1_2788 and EcDH1_2787 and EcDH1_2786 and EcDH1_2785) or (EcDH1_2521 and EcDH1_2522 and EcDH1_2523 and EcDH1_2524) or (EcDH1_2206 and EcDH1_2205 and EcDH1_2204 and EcDH1_2203).
- Ornithine [cytosol] + Putrescine [periplasm] <=> Ornithine [periplasm] + Putrescine [cytosol]. Putrescine/ornithine antiporter (periplasm), encoded by EcDH1_2945.
- L-Arginine [periplasm] + Ornithine [cytosol] <=> L-Arginine [cytosol] + Ornithine [periplasm]. Arginine/ornithine antiporter (periplasm), encoded by EcDH1_2038.
- Agmatine [cytosol] + L-Arginine [periplasm] <=> Agmatine [periplasm] + L-Arginine [cytosol]. Arginine/agmatine antiport (periplasm), encoded by EcDH1_3877.
- L-Arginine [cytosol] + H+ [periplasm] => L-Arginine [periplasm] + H+ [cytosol]. L-arginine transport out via proton antiport (cytoplasm to periplasm), encoded by EcDH1_0770.
- L-Arginine [periplasm] + ATP [cytosol] + H2O [cytosol] => ADP [cytosol] + L-Arginine [cytosol] + H+ [cytosol] + Phosphate [cytosol]. L-arginine transport via ABC system (periplasm) (EC 3.6.3.21), encoded by (EcDH1_1346 and EcDH1_1349 and EcDH1_1350 and EcDH1_1348) or (EcDH1_2779 and EcDH1_2782 and EcDH1_2781 and EcDH1_2778 and EcDH1_2780).
- ATP [cytosol] + H2O [cytosol] + Ornithine [periplasm] => ADP [cytosol] + H+ [cytosol] + Ornithine [cytosol] + Phosphate [cytosol]. Ornithine transport via ABC system (periplasm) (EC 3.6.3.21), encoded by EcDH1_1346 and EcDH1_1349 and EcDH1_1350 and EcDH1_1348.
- H+ [periplasm] + Putrescine [periplasm] => H+ [cytosol] + Putrescine [cytosol]. Putrescine transport in via proton symport, encoded by EcDH1_2350 or EcDH1_2945.
- ATP [cytosol] + L Cystine [periplasm] + H2O [cytosol] => ADP [cytosol] + L Cystine [cytosol] + H+ [cytosol] + Phosphate [cytosol]. L cystine uptake via ABC system periplasm (EC 3.6.3.21), no gene assigned.
- L-tartrate [periplasm] <=> L-tartrate [cytosol]. Tartrate facilitated transport periplasm, no gene assigned.
- Succinate [cytosol] + L-tartrate [periplasm] <=> Succinate [periplasm] + L-tartrate [cytosol]. Tartrate/succinate antiporter (periplasm), encoded by EcDH1_0637.
- 2 H+ [periplasm] + Succinate [periplasm] => 2 H+ [cytosol] + Succinate [cytosol]. Succinate transport via proton symport (2 H) (periplasm), encoded by EcDH1_0185.
- Citrate [periplasm] + Succinate [cytosol] => Citrate [cytosol] + Succinate [periplasm]. Citrate transport via succinate antiport (periplasm), encoded by EcDH1_3013.
- Citrate [cytosol] + H+ [periplasm] => Citrate [periplasm] + H+ [cytosol]. Citrate transport out via proton antiport (periplasm), no gene assigned.
- 3 H+ [periplasm] + Succinate [periplasm] => 3 H+ [cytosol] + Succinate [cytosol]. Succintate transport via proton symport (3 H) (periplasm), encoded by EcDH1_3869 or EcDH1_3854.
- L-Aspartate [periplasm] + Succinate [cytosol] => L-Aspartate [cytosol] + Succinate [periplasm]. Succinate:aspartate antiporter (periplasm), encoded by EcDH1_3854 or EcDH1_3869 or EcDH1_3004. Closed in the default model.
- H+ [periplasm] + Succinate [cytosol] => H+ [cytosol] + Succinate [periplasm]. Succinate transport out via proton antiport (periplasm), no gene assigned.
- Fumarate [periplasm] + Succinate [cytosol] => Fumarate [cytosol] + Succinate [periplasm]. Succinate:fumarate antiporter (periplasm), encoded by EcDH1_3869 or EcDH1_3004 or EcDH1_3854. Closed in the default model.
- L-Malate [periplasm] + Succinate [cytosol] => L-Malate [cytosol] + Succinate [periplasm]. Succinate:malate antiporter (periplasm), encoded by EcDH1_3854 or EcDH1_3869 or EcDH1_3004. Closed in the default model.
- H+ [periplasm] + L-Malate [cytosol] => H+ [cytosol] + L-Malate [periplasm]. L-malate transport out via proton antiport (periplasm), no gene assigned.
- 2 H+ [periplasm] + L-Malate [periplasm] => 2 H+ [cytosol] + L-Malate [cytosol]. Malate transport via proton symport (2 H) (periplasm), encoded by EcDH1_0185.
- 3 H+ [periplasm] + L-Malate [periplasm] => 3 H+ [cytosol] + L-Malate [cytosol]. Malate transport via proton symport (3 H) (periplasm), encoded by EcDH1_3869 or EcDH1_3854.
- Succinate [cytosol] + D-tartrate [periplasm] => Succinate [periplasm] + D-tartrate [cytosol]. Succinate:D-tartrate antiporter (periplasm), encoded by EcDH1_3869. Closed in the default model.
- Pyridoxamine [periplasm] => Pyridoxamine [cytosol]. Pyridoxamine import, no gene assigned.
- 4-Hydroxy-L-threonine [periplasm] + H+ [periplasm] <=> 4-Hydroxy-L-threonine [cytosol] + H+ [cytosol]. 4-hydroxy-L-threonine transport, encoded by EcDH1_0587.
- Aminoimidazole-riboside [periplasm] <=> Aminoimidazole-riboside [cytosol]. Aminoimidazole riboside facilitated transport periplasm, no gene assigned.
- 1-deoxy-D-xylulose [periplasm] + H+ [periplasm] => 1-deoxy-D-xylulose [cytosol] + H+ [cytosol]. 1-deoxy-d-xyluose transport, no gene assigned.
- 2 H+ [periplasm] + Oxaloacetate [periplasm] => 2 H+ [cytosol] + Oxaloacetate [cytosol]. Oxaloacetate transport via proton symport 2 H  periplasm, encoded by EcDH1_0185.
- 4-Hydroxyphenylacetate [periplasm] + H+ [periplasm] => 4-Hydroxyphenylacetate [cytosol] + H+ [cytosol]. 4 hydroxyphenylacetate transport in via proton symport periplasm, encoded by EcDH1_1412.
- L-Arabinose [periplasm] + ATP [cytosol] + H2O [cytosol] => ADP [cytosol] + L-Arabinose [cytosol] + H+ [cytosol] + Phosphate [cytosol]. L-arabinose transport via ABC system (periplasm) (EC 3.6.3.17), encoded by EcDH1_1742 and EcDH1_1743 and EcDH1_1744.
- L-Arabinose [periplasm] + H+ [periplasm] <=> L-Arabinose [cytosol] + H+ [cytosol]. L-arabinose transport via proton symport (periplasm), encoded by EcDH1_0849.
- L-Arabinose [cytosol] + H+ [periplasm] => L-Arabinose [periplasm] + H+ [cytosol]. L-arabinose transport via proton antiport (periplasm), encoded by EcDH1_2118.
- ATP [cytosol] + D-Carnitine [periplasm] + H2O [cytosol] => ADP [cytosol] + D-Carnitine [cytosol] + H+ [cytosol] + Phosphate [cytosol]. D-carnitine transport via ABC system (periplasm), encoded by EcDH1_1006 and EcDH1_1005 and EcDH1_1004.
- D-Carnitine [periplasm] + H+ [periplasm] <=> D-Carnitine [cytosol] + H+ [cytosol]. D-carnitine outward transport (H+ antiport), encoded by EcDH1_3881.
- D-Carnitine [cytosol] + L-Carnitine [periplasm] => D-Carnitine [periplasm] + L-Carnitine [cytosol]. L-carnitine/D-carnitine antiporter (periplasm), encoded by EcDH1_3559.
- ATP [cytosol] + L-Cysteine [cytosol] + H2O [cytosol] => ADP [cytosol] + L-Cysteine [periplasm] + H+ [cytosol] + Phosphate [cytosol]. L-cysteine export via ABC system (cytoplasm to periplasm) (EC 3.6.3.21), encoded by EcDH1_2757 and EcDH1_2756.
- ATP [cytosol] + L-Cysteine [periplasm] + H2O [cytosol] => ADP [cytosol] + L-Cysteine [cytosol] + H+ [cytosol] + Phosphate [cytosol]. L-cysteine uptake via ABC system (periplasm) (EC 3.6.3.21), no gene assigned.
- L-Cysteine [cytosol] => L-Cysteine [periplasm]. L-cysteine export via facilitated transport, encoded by EcDH1_1090 or EcDH1_2113.
- 1,5-Diaminopentane [cytosol] + H+ [periplasm] + L-Lysine [periplasm] => 1,5-Diaminopentane [periplasm] + H+ [cytosol] + L-Lysine [cytosol]. Lysine/Cadaverine antiporter (periplasm), encoded by cadB.
- H+ [periplasm] + L-Lysine [cytosol] => H+ [cytosol] + L-Lysine [periplasm]. L-lysine transport out via proton antiport (cytoplasm to periplasm), encoded by EcDH1_0770.
- ATP [cytosol] + H2O [cytosol] + L-Lysine [periplasm] => ADP [cytosol] + H+ [cytosol] + L-Lysine [cytosol] + Phosphate [cytosol]. L-lysine transport via ABC system (periplasm) (EC 3.6.3.21), encoded by EcDH1_1346 and EcDH1_1349 and EcDH1_1350 and EcDH1_1348.
- H+ [periplasm] + L-Lysine [periplasm] => H+ [cytosol] + L-Lysine [cytosol]. L-lysine transport in via proton symport (periplasm), encoded by EcDH1_1502.
- Formate [periplasm] + H+ [periplasm] => Formate [cytosol] + H+ [cytosol]. Formate transport via proton symport (uptake only, periplasm), encoded by EcDH1_2739 or EcDH1_1177.
- Formate [cytosol] => Formate [periplasm]. Formate transport via diffusion (cytoplasm to periplasm), encoded by EcDH1_2739 or EcDH1_1177.
- ATP [cytosol] + Reduced glutathione [cytosol] + H2O [cytosol] => ADP [cytosol] + Reduced glutathione [periplasm] + H+ [cytosol] + Phosphate [cytosol]. Glutathione export via ABC system (cytoplasm to periplasm), encoded by EcDH1_2757 and EcDH1_2756.
- ATP [cytosol] + Reduced glutathione [periplasm] + H2O [cytosol] => ADP [cytosol] + Reduced glutathione [cytosol] + H+ [cytosol] + Phosphate [cytosol]. Reduced glutathione via ABC system (periplasm), encoded by EcDH1_2813 and EcDH1_2812 and EcDH1_2811 and EcDH1_2810.
- H+ [periplasm] + Indole [periplasm] <=> H+ [cytosol] + Indole [cytosol]. Indole transport via proton symport, reversible (periplasm), encoded by EcDH1_0544.
- H+ [cytosol] + Indole [cytosol] => H+ [periplasm] + Indole [periplasm]. Indole transport via proton symport, irreversible (periplasm), encoded by EcDH1_3147.
- H+ [periplasm] + Lactose [cytosol] => H+ [cytosol] + Lactose [periplasm]. Lactose transport via proton aniport (periplasm), encoded by EcDH1_1488 or EcDH1_3528 or EcDH1_2118.
- H+ [periplasm] + Lactose [periplasm] <=> H+ [cytosol] + Lactose [cytosol]. Lactose transport via proton symport (periplasm), encoded by EcDH1_3263.
- H+ [periplasm] + Melibiose [periplasm] => H+ [cytosol] + Melibiose [cytosol]. Melibiose transport in via symport (periplasm), encoded by EcDH1_3872.
- H+ [periplasm] + Melibiose [cytosol] => H+ [cytosol] + Melibiose [periplasm]. Melibiose transport in via antiport (periplasm), encoded by EcDH1_2118.
- ATP [cytosol] + H2O [cytosol] + Spermidine [periplasm] => ADP [cytosol] + H+ [cytosol] + Phosphate [cytosol] + Spermidine [cytosol]. Spermidine transport via ABC system (periplasm) (EC 3.6.3.31), encoded by (EcDH1_2521 and EcDH1_2522 and EcDH1_2523 and EcDH1_2524) or (EcDH1_2206 and EcDH1_2205 and EcDH1_2204 and EcDH1_2203).
- H+ [periplasm] + Spermidine [cytosol] => H+ [cytosol] + Spermidine [periplasm]. Spermidine transport out via proton antiport (periplasm), encoded by EcDH1_2044 and EcDH1_2043.
- ATP [cytosol] + H2O [cytosol] + L-Threonine [periplasm] => ADP [cytosol] + H+ [cytosol] + Phosphate [cytosol] + L-Threonine [cytosol]. L-threonine transport via ABC system (periplasm), encoded by EcDH1_0261 and EcDH1_0260 and EcDH1_0258 and EcDH1_0255 and EcDH1_0259.
- H+ [periplasm] + L-Threonine [cytosol] => H+ [cytosol] + L-Threonine [periplasm]. L-threonine efflux transport via proton antiport (periplasm), encoded by EcDH1_2829 or EcDH1_4156.
- H+ [periplasm] + L-Threonine [periplasm] <=> H+ [cytosol] + L-Threonine [cytosol]. L-threonine reversible transport via proton symport (periplasm), encoded by EcDH1_0587.
- Sodium [periplasm] + L-Threonine [periplasm] => Sodium [cytosol] + L-Threonine [cytosol]. L-threonine  via sodium symport (periplasm), encoded by EcDH1_0612.